Ortholog: aromatase
KEGG ortholog K05554
Symbol: actVII
EC: 4.2.1.-

Reactions catalysed
- 7,9,12-Octaketide intermediate 2 <=> 7,9,12-Octaketide intermediate 3 + 2 H2O (R09265)

Pathways
- Biosynthesis of type II polyketide backbone (map01056)
- Metabolic pathways (map01100)
- Biosynthesis of secondary metabolites (map01110)

Modules
- Type II polyketide backbone biosynthesis, acyl-CoA + malonyl-CoA => polyketide (M00778)

Functional classification
- KEGG Orthology (KO) > Brite Hierarchies > Protein families: metabolism > Lipid biosynthesis proteins
- KEGG Orthology (KO) > Brite Hierarchies > Protein families: metabolism > Polyketide biosynthesis proteins
- Lipid biosynthesis proteins > Polyketide synthase > Component type
- Polyketide biosynthesis proteins > Polyketide synthase (PKS) > Type II PKS > C7-C14 cyclized polyketide type > Octaketide PKS

References
- Fernandez-Moreno MA et al. Nucleotide sequence and deduced functions of a set of cotranscribed genes of Streptomyces coelicolor A3(2) including the polyketide synthase for the antibiotic actinorhodin. J Biol Chem 267:19278-90 (1992) PMID:1527048
- Kim ES et al. Heterologous expression of an engineered biosynthetic pathway: functional dissection of type II polyketide synthase components in Streptomyces species. J Bacteriol 177:1202-7 (1995) PMID:7868592
